FZD2 (frizzled family receptor 2)
Signalling relations curated in SPIKE. Organism: Homo sapiens.

- Member of: Frizzled (family)
- Upstream: WNT5A activates (+) FZD2 by physical interaction [Sato 2010, PMID 19910923]
- Interacts with: ROR2 [PMID 12839624]; DLG4 (Y2H) [PMID 12067714]